Target: GMNN
Organism: Homo sapiens
Identifier: O75496
Protein name: Geminin

Regulation collected from pathway and interaction resources:
- CDT1 (DNA replication factor Cdt1) inhibits GMNN [BioGRID, DIP, HINT, HPRD, IntAct, Lit-BM-17, SPIKE, Wang; PMID 15257290, 17261582, 18617514, 19906994, 22581055, 11125146, 14993212, 16482215, 17318181, 18162579, 21543332, 26496610, 33961781, 15232106, 27107012, 14578910, 15138268, 15855168, 18184650, 20980834, 17145710]
- AURKA (Aurora kinase A) activates GMNN [PhosphoSite, RLIMS-P, SIGNOR, Sparser, iPTMnet; PMID 23695679, 26380219, 30241373]
- MCIDAS (Multicilin) inhibits GMNN [HINT, IntAct, KEGG-MEDICUS; PMID 21543332, 24064211, 33961781]
- E2F1 (Transcription factor E2F1) activates GMNN [ACSN, SPIKE; PMID 14990995, 18319725]
- E2F2 (Transcription factor E2F2) activates GMNN [ACSN, SPIKE; PMID 14990995, 18319725]
- E2F3 (Transcription factor E2F3) activates GMNN [ACSN, SPIKE; PMID 14990995, 18319725]
- E2F4 (Transcription factor E2F4) activates GMNN [ACSN, SPIKE; PMID 14990995, 18319725]
- E2F5 (Transcription factor E2F5) inhibits GMNN [ACSN, SPIKE; PMID 14990995, 18319725]
- ABL1 (Tyrosine-protein kinase ABL1) activates GMNN [PhosphoSite, REACH, RLIMS-P, SIGNOR, Sparser; PMID 24789045]
- CSNK2A1 (Casein kinase II subunit alpha) acts on GMNN [PhosphoSite, iPTMnet; PMID 22615398]
- SPOP (Speckle-type POZ protein) inhibits GMNN [HINT, SIGNOR; PMID 34599168]
- AR (Androgen receptor) regulates transcription of GMNN [HTRIdb; PMID 20610535]
- E2F1 (Transcription factor E2F1) induces transcription of GMNN [GEREDB, PAZAR, TFactS, DoRothEA confidence A; PMID 14990995]
- E2F4 (Transcription factor E2F4) induces transcription of GMNN [GEREDB, PAZAR, TFactS, DoRothEA confidence A; PMID 14990995]
- hsa-miR-449 targets the mRNA of GMNN [miRTarBase; PMID 21418558]
- hsa-miR-449b-5p targets the mRNA of GMNN [miRTarBase; PMID 21418558]
- Small molecules without a cited paper, each acts on GMNN: 123631, 13342, 138911098, 216239, 249332, 2733526, 3005573, 3062316, 3081361, 36314, 36462, 448537, 451668, 5311, 5453, 57469, 5978, 9444 [CancerDrugsDB]
- Phosphorylation at Thr25 by AURKA [PhosphoSite, RLIMS-P, SIGNOR, Sparser; PMID 23695679, 26380219, 30241373]
- Phosphorylation at Tyr150 by ABL1 [PhosphoSite, REACH, RLIMS-P, SIGNOR, Sparser; PMID 24789045]
- Phosphorylation at Ser184 by CSNK2A1 [PhosphoSite]
- Binding partners, no direction known: CCDC146 [HINT, HuRI, IntAct; PMID 33961781, 25416956, 31515488, 32296183]; CDKN1A [HPRD, Lit-BM-17, SPIKE; PMID 15232106, 16189514]; CDKN2A [HINT, HPRD, Lit-BM-17, SPIKE; PMID 27229929, 15232106, 17145710]; CDKN2A [HINT, HPRD, Lit-BM-17, SPIKE; PMID 27229929, 15232106, 17145710]; HOXC9 [HINT, HPRD, IntAct; PMID 14973489, 22615398]; HOXD10 [HINT, HPRD; PMID 14973489, 22615398]; MCM6 [HPRD, Lit-BM-17, SPIKE; PMID 15232106, 16189514]; SCMH1 [HPRD, SPIKE; PMID 14973489, 16713569]; SIX3 [HINT, HPRD; PMID 14973488, 22615398]

Intercellular roles and location: intracellular